Organism: Methylococcus capsulatus (strain ATCC 33009 / NCIMB 11132 / Bath)

Member: Beta-hexosaminidase, gene nagZ (MCA1984), UniProt Q606N2, EC 3.2.1.52
  Hydrolysis of terminal non-reducing N-acetyl-D-hexosamine residues in N-acetyl-beta-D-hexosaminides.
  Location: Cytoplasm
  Evidence for the pathway: by sequence model

Pathway: peptidoglycan recycling (cell wall biogenesis) in Methylococcus capsulatus (strain ATCC 33009 / NCIMB 11132 / Bath).
